Subunit: MIS18A
Organism: Homo sapiens

Complexes listed under this subunit:
- MIS18A x8 [PDB; PDB:7sfz]
- OIP5 x2, MIS18A x4 [PDB; PDB:7sfy]